Arsenic (part 14 of 41)
Homo sapiens, Comparative Toxicogenomics Database, MeSH D001151

- [[sodium arsenite results in increased abundance of Arsenic] co-treated with [manganese chloride results in increased abundance of Manganese]] results in decreased expression of FIG4 mRNA (PMID 39836092)
- [sodium arsenite results in increased abundance of Arsenic] which results in decreased expression of FIG4 mRNA (PMID 39836092)
- [[sodium arsenite results in increased abundance of Arsenic] co-treated with [manganese chloride results in increased abundance of Manganese]] results in decreased expression of FIGNL1 mRNA (PMID 39836092)
- [sodium arsenite results in increased abundance of Arsenic] which results in decreased expression of FIGNL1 mRNA (PMID 39836092)
- [sodium arsenate results in increased abundance of Arsenic] which results in decreased expression of FILIP1L mRNA (PMID 32525701)
- [[sodium arsenite results in increased abundance of Arsenic] co-treated with [manganese chloride results in increased abundance of Manganese]] results in decreased expression of FIRRM mRNA (PMID 39836092)
- [sodium arsenite results in increased abundance of Arsenic] which results in decreased expression of FIRRM mRNA (PMID 39836092)
- [[sodium arsenite results in increased abundance of Arsenic] co-treated with [manganese chloride results in increased abundance of Manganese]] results in increased expression of FJX1 mRNA (PMID 39836092)
- [[sodium arsenite results in increased abundance of Arsenic] co-treated with [manganese chloride results in increased abundance of Manganese]] results in increased expression of FKBP14 mRNA (PMID 39836092)
- [sodium arsenite results in increased abundance of Arsenic] which results in increased expression of FKBP14 mRNA (PMID 39836092)
- [sodium arsenite results in increased abundance of Arsenic] which results in increased expression of FKBP15 mRNA (PMID 39836092)
- [[sodium arsenite results in increased abundance of Arsenic] co-treated with [manganese chloride results in increased abundance of Manganese]] results in increased expression of FKBP4 mRNA (PMID 39836092)
- [sodium arsenite results in increased abundance of Arsenic] which results in increased expression of FKBP4 mRNA (PMID 39836092)
- Arsenic inhibits the reaction [Progesterone results in increased expression of FKBP5 mRNA] (PMID 33047385)
- [[sodium arsenite results in increased abundance of Arsenic] co-treated with [manganese chloride results in increased abundance of Manganese]] results in decreased expression of FKBP8 mRNA (PMID 39836092)
- [sodium arsenite results in increased abundance of Arsenic] which results in decreased expression of FKBP8 mRNA (PMID 39836092)
- [[sodium arsenite results in increased abundance of Arsenic] co-treated with [manganese chloride results in increased abundance of Manganese]] results in increased expression of FLAD1 mRNA (PMID 39836092)
- [sodium arsenate results in increased abundance of Arsenic] which results in increased expression of FLCN mRNA (PMID 32525701)
- [sodium arsenite results in increased abundance of Arsenic] which results in increased expression of FLCN mRNA (PMID 39836092)
- [sodium arsenate results in increased abundance of Arsenic] which results in decreased expression of FLG mRNA (PMID 32525701)
- [sodium arsenate results in increased abundance of Arsenic] which results in decreased expression of FLG2 mRNA (PMID 32525701)
- [sodium arsenite results in increased abundance of Arsenic] which results in increased expression of FLI1 mRNA (PMID 39836092)
- [sodium arsenite results in increased abundance of Arsenic] which results in decreased expression of FLNA mRNA (PMID 39836092)
- [[sodium arsenite results in increased abundance of Arsenic] co-treated with [manganese chloride results in increased abundance of Manganese]] results in decreased expression of FLNB mRNA (PMID 39836092)
- [sodium arsenite results in increased abundance of Arsenic] which results in decreased expression of FLNB mRNA (PMID 39836092)
- [[sodium arsenite results in increased abundance of Arsenic] co-treated with [manganese chloride results in increased abundance of Manganese]] results in decreased expression of FLOT2 mRNA (PMID 39836092)
- [sodium arsenite results in increased abundance of Arsenic] which results in decreased expression of FLOT2 mRNA (PMID 39836092)
- [[sodium arsenite results in increased abundance of Arsenic] co-treated with [manganese chloride results in increased abundance of Manganese]] results in decreased expression of FLYWCH1 mRNA (PMID 39836092)
- [sodium arsenite results in increased abundance of Arsenic] which results in decreased expression of FLYWCH1 mRNA (PMID 39836092)
- [sodium arsenite results in increased abundance of Arsenic] which results in decreased expression of FLYWCH2 mRNA (PMID 39836092)
- [[sodium arsenite results in increased abundance of Arsenic] co-treated with [manganese chloride results in increased abundance of Manganese]] results in increased expression of FMN1 mRNA (PMID 39836092)
- [sodium arsenite results in increased abundance of Arsenic] which results in increased expression of FMN1 mRNA (PMID 39836092)
- [sodium arsenate results in increased abundance of Arsenic] which results in decreased expression of FMO2 mRNA (PMID 32525701)
- [Arsenic co-treated with Estradiol] results in increased expression of FN1 protein (PMID 33047385)
- [sodium arsenite results in increased abundance of Arsenic] which results in decreased expression of FN1 mRNA (PMID 39836092)
- [[sodium arsenite results in increased abundance of Arsenic] co-treated with [manganese chloride results in increased abundance of Manganese]] results in decreased expression of FN3KRP mRNA (PMID 39836092)
- [[sodium arsenite results in increased abundance of Arsenic] co-treated with [manganese chloride results in increased abundance of Manganese]] results in decreased expression of FNBP1L mRNA (PMID 39836092)
- [sodium arsenite results in increased abundance of Arsenic] which results in decreased expression of FNBP1L mRNA (PMID 39836092)
- [sodium arsenite results in increased abundance of Arsenic] which results in increased expression of FNDC3A mRNA (PMID 39836092)
- [[sodium arsenite results in increased abundance of Arsenic] co-treated with [manganese chloride results in increased abundance of Manganese]] results in decreased expression of FNIP2 mRNA (PMID 39836092)
- [sodium arsenite results in increased abundance of Arsenic] which results in decreased expression of FNIP2 mRNA (PMID 39836092)
- [[sodium arsenite results in increased abundance of Arsenic] co-treated with [manganese chloride results in increased abundance of Manganese]] results in increased expression of FNTA mRNA (PMID 39836092)
- Vitamin B 12 affects the reaction [FOLH1 gene SNP affects the susceptibility to and affects the metabolism of Arsenic] (PMID 29459232)
- [sodium arsenate results in increased abundance of Arsenic] which results in increased expression of FOLR3 mRNA (PMID 32525701)
- [sodium arsenate results in increased abundance of Arsenic] which results in increased expression of FOSL1 mRNA (PMID 32525701)
- [[sodium arsenite results in increased abundance of Arsenic] co-treated with [manganese chloride results in increased abundance of Manganese]] results in increased expression of FOSL1 mRNA (PMID 39836092)
- [sodium arsenite results in increased abundance of Arsenic] which results in increased expression of FOSL1 mRNA (PMID 39836092)
- [sodium arsenate results in increased abundance of Arsenic] which results in increased expression of FOXA1 mRNA (PMID 32525701)
- [[sodium arsenite results in increased abundance of Arsenic] co-treated with [manganese chloride results in increased abundance of Manganese]] results in increased expression of FOXB1 mRNA (PMID 39836092)
- [sodium arsenite results in increased abundance of Arsenic] which results in increased expression of FOXB1 mRNA (PMID 39836092)
- [[sodium arsenite results in increased abundance of Arsenic] co-treated with [manganese chloride results in increased abundance of Manganese]] results in increased expression of FOXC1 mRNA (PMID 39836092)
- [sodium arsenate results in increased abundance of Arsenic] which results in increased expression of FOXD1 mRNA (PMID 32525701)
- [[sodium arsenite results in increased abundance of Arsenic] co-treated with [manganese chloride results in increased abundance of Manganese]] results in increased expression of FOXD1 mRNA (PMID 39836092)
- [sodium arsenite results in increased abundance of Arsenic] which results in increased expression of FOXD1 mRNA (PMID 39836092)
- [[sodium arsenite results in increased abundance of Arsenic] co-treated with [manganese chloride results in increased abundance of Manganese]] results in increased expression of FOXF2 mRNA (PMID 39836092)
- [sodium arsenite results in increased abundance of Arsenic] which results in increased expression of FOXF2 mRNA (PMID 39836092)
- [sodium arsenite results in increased abundance of Arsenic] which results in increased expression of FOXJ3 mRNA (PMID 39836092)
- [[sodium arsenite results in increased abundance of Arsenic] co-treated with [manganese chloride results in increased abundance of Manganese]] results in decreased expression of FOXM1 mRNA (PMID 39836092)
- [sodium arsenite results in increased abundance of Arsenic] which results in decreased expression of FOXM1 mRNA (PMID 39836092)
- [sodium arsenite results in increased abundance of Arsenic] which results in increased expression of FOXN3 mRNA (PMID 39836092)
- [Arsenic co-treated with Zidovudine co-treated with IFNA1 protein] results in decreased expression of FOXP3 mRNA (PMID 23962110)
- [trichostatin A co-treated with Arsenic] results in increased expression of FOXP3 protein (PMID 32735129)
- trichostatin A inhibits the reaction [Arsenic results in increased expression of FOXP3 protein] (PMID 32735129)
- [sodium arsenate results in increased abundance of Arsenic] which results in decreased expression of FRMPD1 mRNA (PMID 32525701)
- [sodium arsenite results in increased abundance of Arsenic] which results in increased expression of FSAF1 mRNA (PMID 39836092)
- [[sodium arsenite results in increased abundance of Arsenic] co-treated with [manganese chloride results in increased abundance of Manganese]] results in increased expression of FSD1 mRNA (PMID 39836092)
- FSIP1 gene SNP results in increased susceptibility to Arsenic (PMID 21947419)
- [sodium arsenite results in increased abundance of Arsenic] which results in decreased expression of FST mRNA (PMID 39836092)
- ferrostatin-1 inhibits the reaction [[sodium arsenite results in increased abundance of Arsenic] which results in increased expression of FTH1 protein] (PMID 37879473)
- salvianolic acid A inhibits the reaction [[sodium arsenite results in increased abundance of Arsenic] which results in increased expression of FTH1 protein] (PMID 37879473)
- [sodium arsenate results in increased abundance of Arsenic] which results in increased expression of FTH1 mRNA (PMID 32525701)
- [[sodium arsenite results in increased abundance of Arsenic] co-treated with [manganese chloride results in increased abundance of Manganese]] results in increased expression of FTH1 mRNA (PMID 39836092)
- [sodium arsenite results in increased abundance of Arsenic] which results in increased expression of FTH1 mRNA (PMID 39836092)
- [sodium arsenite results in increased abundance of Arsenic] which results in increased expression of FTH1 protein (PMID 37879473)
- [sodium arsenate results in increased abundance of Arsenic] which results in increased expression of FTH1P11 mRNA (PMID 32525701)
- [sodium arsenate results in increased abundance of Arsenic] which results in increased expression of FTH1P16 mRNA (PMID 32525701)
- [sodium arsenate results in increased abundance of Arsenic] which results in increased expression of FTH1P2 mRNA (PMID 32525701)
- [sodium arsenate results in increased abundance of Arsenic] which results in increased expression of FTH1P20 mRNA (PMID 32525701)
- [sodium arsenate results in increased abundance of Arsenic] which results in increased expression of FTH1P3 mRNA (PMID 32525701)
- [sodium arsenate results in increased abundance of Arsenic] which results in increased expression of FTH1P8 mRNA (PMID 32525701)
- [sodium arsenate results in increased abundance of Arsenic] which results in increased expression of FTL mRNA (PMID 32525701)
- [[sodium arsenite results in increased abundance of Arsenic] co-treated with [manganese chloride results in increased abundance of Manganese]] results in increased expression of FTL mRNA (PMID 39836092)
- [sodium arsenite results in increased abundance of Arsenic] which results in increased expression of FTL mRNA (PMID 39836092)
- [sodium arsenate results in increased abundance of Arsenic] which results in increased expression of FTLP2 mRNA (PMID 32525701)
- Arsenic promotes the reaction [FTO protein binds to SUMO1 protein] (PMID 38723480)
- FTO protein affects the reaction [Arsenic results in increased expression of H2AX protein] (PMID 34998823)
- FTO protein affects the reaction [Arsenic results in increased expression of TP53 protein] (PMID 34998823)
- FTO protein inhibits the reaction [Arsenic results in increased expression of GCLM protein] (PMID 38723480)
- FTO protein inhibits the reaction [Arsenic results in increased expression of H2AX protein] (PMID 38723480)
- FTO protein inhibits the reaction [Arsenic results in increased expression of HMOX1 protein] (PMID 38723480)
- ML-792 inhibits the reaction [Arsenic results in decreased expression of FTO protein] (PMID 38723480)
- ML-792 promotes the reaction [FTO protein inhibits the reaction [Arsenic results in increased expression of GCLM protein]] (PMID 38723480)
- ML-792 promotes the reaction [FTO protein inhibits the reaction [Arsenic results in increased expression of H2AX protein]] (PMID 38723480)
- ML-792 promotes the reaction [FTO protein inhibits the reaction [Arsenic results in increased expression of HMOX1 protein]] (PMID 38723480)
- SENP1 protein affects the reaction [Arsenic results in decreased expression of FTO protein] (PMID 38723480)
- SENP6 protein affects the reaction [Arsenic results in decreased expression of FTO protein] (PMID 38723480)
- YTHDF2 protein affects the reaction [FTO protein affects the reaction [Arsenic results in increased expression of H2AX protein]] (PMID 34998823)
- [[sodium arsenite results in increased abundance of Arsenic] co-treated with [manganese chloride results in increased abundance of Manganese]] results in increased expression of FUBP1 mRNA (PMID 39836092)
- [sodium arsenite results in increased abundance of Arsenic] which results in increased expression of FUBP1 mRNA (PMID 39836092)
- [arsenic trichloride results in increased abundance of Arsenic] which results in decreased expression of FURIN mRNA (PMID 35809665)
- [sodium arsenite results in increased abundance of Arsenic] which results in decreased expression of FUT8 mRNA (PMID 39836092)
- [sodium arsenite results in increased abundance of Arsenic] which results in increased expression of FXYD5 mRNA (PMID 39836092)
- [sodium arsenite results in increased abundance of Arsenic] which results in decreased expression of FYN mRNA (PMID 39836092)
- [sodium arsenite results in increased abundance of Arsenic] which results in decreased expression of FZD4 mRNA (PMID 39836092)
- [sodium arsenite results in increased abundance of Arsenic] which results in decreased expression of FZD7 mRNA (PMID 39836092)
- [sodium arsenate results in increased abundance of Arsenic] which results in increased expression of G0S2 mRNA (PMID 32525701)
- [sodium arsenate results in increased abundance of Arsenic] which results in increased expression of G6PD mRNA (PMID 32525701)
- [[sodium arsenite results in increased abundance of Arsenic] co-treated with [manganese chloride results in increased abundance of Manganese]] results in increased expression of G6PD mRNA (PMID 39836092)
- [sodium arsenite results in increased abundance of Arsenic] which results in increased expression of G6PD mRNA (PMID 39836092)
- [sodium arsenite results in increased abundance of Arsenic] which results in decreased expression of GAA mRNA (PMID 39836092)
- [[sodium arsenite results in increased abundance of Arsenic] co-treated with [manganese chloride results in increased abundance of Manganese]] results in decreased expression of GAB1 mRNA (PMID 39836092)
- [sodium arsenite results in increased abundance of Arsenic] which results in decreased expression of GAB1 mRNA (PMID 39836092)
- [[sodium arsenite results in increased abundance of Arsenic] co-treated with [manganese chloride results in increased abundance of Manganese]] results in increased expression of GABARAPL1 mRNA (PMID 39836092)
- [sodium arsenite results in increased abundance of Arsenic] which results in increased expression of GABARAPL1 mRNA (PMID 39836092)
- [[sodium arsenite results in increased abundance of Arsenic] co-treated with [manganese chloride results in increased abundance of Manganese]] results in increased expression of GABARAPL2 mRNA (PMID 39836092)
- [sodium arsenite results in increased abundance of Arsenic] which results in increased expression of GABARAPL2 mRNA (PMID 39836092)
- [sodium arsenite results in increased abundance of Arsenic] which results in increased expression of GABPB1 mRNA (PMID 39836092)
- [[sodium arsenite results in increased abundance of Arsenic] co-treated with [manganese chloride results in increased abundance of Manganese]] results in decreased expression of GABPB2 mRNA (PMID 39836092)
- [[sodium arsenite results in increased abundance of Arsenic] co-treated with [manganese chloride results in increased abundance of Manganese]] results in increased expression of GABRA5 mRNA (PMID 39836092)
- [sodium arsenate results in increased abundance of Arsenic] which results in decreased expression of GABRA6 mRNA (PMID 32525701)
- [[sodium arsenite results in increased abundance of Arsenic] co-treated with [manganese chloride results in increased abundance of Manganese]] results in decreased expression of GABRQ mRNA (PMID 39836092)
- [sodium arsenite results in increased abundance of Arsenic] which results in decreased expression of GABRQ mRNA (PMID 39836092)
- [[sodium arsenite results in increased abundance of Arsenic] co-treated with [manganese chloride results in increased abundance of Manganese]] results in increased expression of GADD45A mRNA (PMID 39836092)
- [sodium arsenite results in increased abundance of Arsenic] which results in increased expression of GADD45A mRNA (PMID 39836092)
- [[sodium arsenite results in increased abundance of Arsenic] co-treated with [manganese chloride results in increased abundance of Manganese]] results in increased expression of GAL mRNA (PMID 39836092)
- [sodium arsenite results in increased abundance of Arsenic] which results in increased expression of GAL mRNA (PMID 39836092)
- [sodium arsenite results in increased abundance of Arsenic] which results in decreased expression of GALK1 mRNA (PMID 39836092)
- [[sodium arsenite results in increased abundance of Arsenic] co-treated with [manganese chloride results in increased abundance of Manganese]] results in increased expression of GALNT13 mRNA (PMID 39836092)
- [sodium arsenite results in increased abundance of Arsenic] which results in increased expression of GALNT13 mRNA (PMID 39836092)
- [[sodium arsenite results in increased abundance of Arsenic] co-treated with [manganese chloride results in increased abundance of Manganese]] results in decreased expression of GALNT16 mRNA (PMID 39836092)
- [sodium arsenite results in increased abundance of Arsenic] which results in decreased expression of GALNT16 mRNA (PMID 39836092)
- [sodium arsenite results in increased abundance of Arsenic] which results in increased expression of GALNT18 mRNA (PMID 39836092)
- [[sodium arsenite results in increased abundance of Arsenic] co-treated with [manganese chloride results in increased abundance of Manganese]] results in decreased expression of GALNT2 mRNA (PMID 39836092)
- [sodium arsenite results in increased abundance of Arsenic] which results in decreased expression of GALNT2 mRNA (PMID 39836092)
- [[sodium arsenite results in increased abundance of Arsenic] co-treated with [manganese chloride results in increased abundance of Manganese]] results in decreased expression of GALNT7 mRNA (PMID 39836092)
- [sodium arsenite results in increased abundance of Arsenic] which results in decreased expression of GALNT7 mRNA (PMID 39836092)
- [[sodium arsenite results in increased abundance of Arsenic] co-treated with [manganese chloride results in increased abundance of Manganese]] results in decreased expression of GALT mRNA (PMID 39836092)
- [sodium arsenate results in increased abundance of Arsenic] which results in increased expression of GAPDHP72 mRNA (PMID 32525701)
- [[sodium arsenite results in increased abundance of Arsenic] co-treated with [manganese chloride results in increased abundance of Manganese]] results in increased expression of GAR1 mRNA (PMID 39836092)
- [sodium arsenite results in increased abundance of Arsenic] which results in increased expression of GAR1 mRNA (PMID 39836092)
- [sodium arsenate results in increased abundance of Arsenic] which results in decreased expression of GAS1 mRNA (PMID 32525701)
- [[sodium arsenite results in increased abundance of Arsenic] co-treated with [manganese chloride results in increased abundance of Manganese]] results in decreased expression of GAS7 mRNA (PMID 39836092)
- [sodium arsenite results in increased abundance of Arsenic] which results in decreased expression of GAS7 mRNA (PMID 39836092)
- Arsenic binds to and results in decreased activity of GATA1 protein (PMID 33149232)
- Arsenic inhibits the reaction [GATA1 protein binds to ZFPM1 protein] (PMID 33149232)
- [sodium arsenite results in increased abundance of Arsenic] which results in increased expression of GATA6 mRNA (PMID 39836092)
- [[sodium arsenite results in increased abundance of Arsenic] co-treated with [manganese chloride results in increased abundance of Manganese]] results in increased expression of GATB mRNA (PMID 39836092)
- [sodium arsenite results in increased abundance of Arsenic] which results in increased expression of GATB mRNA (PMID 39836092)
- [sodium arsenite results in increased abundance of Arsenic] which results in decreased expression of GATD1 mRNA (PMID 39836092)
- [sodium arsenite results in increased abundance of Arsenic] which results in decreased expression of GATD3 mRNA (PMID 39836092)
- [[sodium arsenite results in increased abundance of Arsenic] co-treated with [manganese chloride results in increased abundance of Manganese]] results in increased expression of GBE1 mRNA (PMID 39836092)
- [sodium arsenite results in increased abundance of Arsenic] which results in increased expression of GBE1 mRNA (PMID 39836092)
- [sodium arsenite results in increased abundance of Arsenic] which results in decreased expression of GBF1 mRNA (PMID 39836092)
- [sodium arsenate results in increased abundance of Arsenic] which results in decreased expression of GBP1 mRNA (PMID 32525701)
- [sodium arsenate results in increased abundance of Arsenic] which results in decreased expression of GBP2 mRNA (PMID 32525701)
- [sodium arsenite results in increased abundance of Arsenic] which results in increased expression of GCA mRNA (PMID 39836092)
- [[sodium arsenite results in increased abundance of Arsenic] co-treated with [manganese chloride results in increased abundance of Manganese]] results in increased expression of GCFC2 mRNA (PMID 39836092)
- [sodium arsenite results in increased abundance of Arsenic] which results in increased expression of GCFC2 mRNA (PMID 39836092)
- [Arsenic Trioxide results in increased abundance of Arsenic] which results in increased expression of GCLC mRNA (PMID 33434570)
- [Arsenic Trioxide results in increased abundance of Arsenic] which results in increased expression of GCLC protein (PMID 33434570)
- [Cacodylic Acid results in increased abundance of Arsenic] which results in increased expression of GCLC protein (PMID 33434570)
- GCLC gene SNP affects the susceptibility to Arsenic (PMID 29751399)
- [GCLC gene SNP affects the susceptibility to Arsenic] which affects the abundance of Arsenicals (PMID 29751399)
- [sodium arsenate results in increased abundance of Arsenic] which results in increased expression of GCLC mRNA (PMID 32525701, 33434570)
- [sodium arsenate results in increased abundance of Arsenic] which results in increased expression of GCLC protein (PMID 33434570)
- [sodium arsenite results in increased abundance of Arsenic] inhibits the reaction [NFE2L1 protein alternative form results in decreased expression of GCLC mRNA] (PMID 32188015)
- [sodium arsenite results in increased abundance of Arsenic] which results in increased expression of GCLC mRNA (PMID 33434570, 39836092)
- [sodium arsenite results in increased abundance of Arsenic] which results in increased expression of GCLC protein (PMID 32188015, 33434570)
- [Arsenic Trioxide results in increased abundance of Arsenic] which results in increased expression of GCLM mRNA (PMID 33434570)
- [Arsenic Trioxide results in increased abundance of Arsenic] which results in increased expression of GCLM protein (PMID 33434570)
- [Cacodylic Acid results in increased abundance of Arsenic] which results in increased expression of GCLM protein (PMID 33434570)
- IGF2BP3 protein affects the reaction [Arsenic results in increased expression of GCLM protein] (PMID 38723480)
- ML-792 inhibits the reaction [Arsenic results in increased expression of GCLM protein] (PMID 38723480)
- SENP1 protein affects the reaction [Arsenic results in increased expression of GCLM protein] (PMID 38723480)
- SENP6 protein affects the reaction [Arsenic results in increased expression of GCLM protein] (PMID 38723480)
- [sodium arsenate results in increased abundance of Arsenic] which results in increased expression of GCLM mRNA (PMID 32525701, 33434570)
- [sodium arsenate results in increased abundance of Arsenic] which results in increased expression of GCLM protein (PMID 33434570)
- [[sodium arsenite results in increased abundance of Arsenic] co-treated with [manganese chloride results in increased abundance of Manganese]] results in increased expression of GCLM mRNA (PMID 39836092)
- [sodium arsenite results in increased abundance of Arsenic] which results in increased expression of GCLM mRNA (PMID 33434570, 39836092)
- [sodium arsenite results in increased abundance of Arsenic] which results in increased expression of GCLM protein (PMID 32188015, 33434570)
- [[sodium arsenite results in increased abundance of Arsenic] co-treated with [manganese chloride results in increased abundance of Manganese]] results in increased expression of GCNT2 mRNA (PMID 39836092)
- [sodium arsenite results in increased abundance of Arsenic] which results in increased expression of GCNT2 mRNA (PMID 39836092)
- [sodium arsenite results in increased abundance of Arsenic] which results in increased expression of GCSH mRNA (PMID 39836092)
- [sodium arsenate results in increased abundance of Arsenic] which results in decreased expression of GDPD3 mRNA (PMID 32525701)
- [[sodium arsenite results in increased abundance of Arsenic] co-treated with [manganese chloride results in increased abundance of Manganese]] results in decreased expression of GDPGP1 mRNA (PMID 39836092)
- [sodium arsenite results in increased abundance of Arsenic] which results in decreased expression of GDPGP1 mRNA (PMID 39836092)
- [[sodium arsenite results in increased abundance of Arsenic] co-treated with [manganese chloride results in increased abundance of Manganese]] results in increased expression of GEMIN5 mRNA (PMID 39836092)
- [sodium arsenite results in increased abundance of Arsenic] which results in increased expression of GEMIN5 mRNA (PMID 39836092)
- [[sodium arsenite results in increased abundance of Arsenic] co-treated with [manganese chloride results in increased abundance of Manganese]] results in increased expression of GEMIN6 mRNA (PMID 39836092)
- [sodium arsenite results in increased abundance of Arsenic] which results in increased expression of GEMIN6 mRNA (PMID 39836092)
- [[sodium arsenite results in increased abundance of Arsenic] co-treated with [manganese chloride results in increased abundance of Manganese]] results in decreased expression of GET4 mRNA (PMID 39836092)
- [sodium arsenite results in increased abundance of Arsenic] which results in increased expression of GFI1 mRNA (PMID 39836092)
- [[sodium arsenite results in increased abundance of Arsenic] co-treated with [manganese chloride results in increased abundance of Manganese]] results in increased expression of GFM2 mRNA (PMID 39836092)
- [sodium arsenite results in increased abundance of Arsenic] which results in increased expression of GFM2 mRNA (PMID 39836092)
- [[sodium arsenite results in increased abundance of Arsenic] co-treated with [manganese chloride results in increased abundance of Manganese]] results in increased expression of GFOD2 mRNA (PMID 39836092)
- [[sodium arsenite results in increased abundance of Arsenic] co-treated with [manganese chloride results in increased abundance of Manganese]] results in decreased expression of GFOD3P mRNA (PMID 39836092)
- [[sodium arsenite results in increased abundance of Arsenic] co-treated with [manganese chloride results in increased abundance of Manganese]] results in increased expression of GFPT2 mRNA (PMID 39836092)
- [sodium arsenite results in increased abundance of Arsenic] which results in decreased expression of GFUS mRNA (PMID 39836092)
- [sodium arsenate results in increased abundance of Arsenic] which results in decreased expression of GGACT mRNA (PMID 32525701)
